Enzyme class EC 1.14.2.-: Oxidoreductases > Acting on paired donors, with incorporation or reduction of molecular oxygen. The oxygen incorporated need not be derived from O2 > With ascorbate as one donor

Members:

- EC 1.14.2.1: Transferred entry: 1.14.17.1 (dopamine beta-monooxygenase)
- EC 1.14.2.2: Transferred entry: 1.13.11.27 (4-hydroxyphenylpyruvate dioxygenase)
